Reaction: 14alpha-Methylsteroid + 2 Reduced ferredoxin + 2 H+ + Oxygen <=> 14alpha-Hydroxymethylsteroid + 2 Oxidized ferredoxin + H2O
KEGG reaction R12318

Equation
14alpha-Methylsteroid + 2 Reduced ferredoxin + 2 H+ + Oxygen <=> 14alpha-Hydroxymethylsteroid + 2 Oxidized ferredoxin + H2O

Compounds
* H2O (C00001, H2O)
* Oxygen (C00007, O2)
* H+ (C00080, H)
* Reduced ferredoxin (C00138)
* Oxidized ferredoxin (C00139)
* 14alpha-Methylsteroid (C21918, C20H34)
* 14alpha-Hydroxymethylsteroid (C21920, C20H34O)

Substrate-product pairs
* 14alpha-Methylsteroid / 14alpha-Hydroxymethylsteroid (RC00257)

Enzymes
* sterol 14alpha-demethylase (ferredoxin) (EC 1.14.15.36)

Comment
* the first step of three-step reaction (see R12317, R12318+R12321+R12322)
